Complex: CHRNA3-CHRNA5-CHRNB2 complex
Species: Homo sapiens
Database: CORUM
Description: The alpha5 (CHRNA5) nAChR subunit alters nAChR conductance, affinity and desensitization kinetics (PMID: 18381563).
Functions: acetylcholine receptor signaling pathway
Drugs: The agonist efficacy of nicotine was increased from 50% on alpha3beta2 (CHRNA3-CHRNB2) receptors to 100% on alpha3beta2alpha5 (CHRNA3-CHRNB2-CHRNA5) receptors (PMID: 8663494).
Cell line: Xenopus oocytes, human neuroblastoma SH-SY5Y cell line
Purification: biophysical; cosedimentation through density gradient; immunodepleted coimmunoprecipitation
Reference: PMID 8663494

Subunits (3):
- CHRNA3 (cholinergic receptor nicotinic alpha 3 subunit): Neuronal acetylcholine receptor subunit alpha-3
- CHRNA5 (cholinergic receptor nicotinic alpha 5 subunit): Neuronal acetylcholine receptor subunit alpha-5
- CHRNB2 (cholinergic receptor nicotinic beta 2 subunit): Neuronal acetylcholine receptor subunit beta-2
